MNXR155954: DMsaccrp-L

Reaction: L-saccharopine (MNXM735171) [side 1] = L-saccharopine (MNXM735171) [side 2]
Mass and charge balanced. Transport between compartments.
Compounds:
- L-saccharopine (MNXM735171; chebi:57951), C11H19N2O6, charge -1, SMILES [NH3+][C@@H](CCCC[NH2+][C@@H](CCC(=O)[O-])C(=O)[O-])C(=O)[O-]

The same reaction in each source database:
- BiGG DM_saccrp__L_c (DMsaccrp-L): L Saccharopine C11H19N2O6 [model boundary] = L Saccharopine C11H19N2O6 [cytosol]
- BiGG EX_saccrp__L_e (Exchange of L-Saccharopinate): L Saccharopine C11H19N2O6 [model boundary] = L Saccharopine C11H19N2O6 [extracellular]
- BiGG SACCRP_Lte (Transport of L-Saccharopinate, Intracellular): L Saccharopine C11H19N2O6 [mitochondrion] = L Saccharopine C11H19N2O6 [cytosol]
- BiGG SACCRP_Ltm (Transport of L-Saccharopinate, Extracellular): L Saccharopine C11H19N2O6 [extracellular] = L Saccharopine C11H19N2O6 [cytosol]
- VMH SACCRP_Lte: L-saccharopinate(1-) [cytosol] => L-saccharopinate(1-) [mitochondrion]
- VMH SACCRP_Ltm: L-saccharopinate(1-) [cytosol] => L-saccharopinate(1-) [extracellular]
